Robo3 (MGI:MGI:1343102)
GO-CAM causal activity model. Organism: Mus musculus.

Annotated activities:
- D3Z4M6 acts causally upstream of or within commissural neuron axon guidance (occurs in embryo) [PMID 18466743]
- Robo3 acts causally upstream of or within neuron migration (occurs in metencephalon alar plate marginal layer; results in movement of CNS neuron (sensu Vertebrata)) [PMID 15233918]
- D3Z4M6 acts causally upstream of or within axon midline choice point recognition (occurs in embryo) [PMID 18466743]
- Robo3 acts causally upstream of or within neuron migration (occurs in cerebellum primordium; results in movement of CNS neuron (sensu Vertebrata)) [PMID 15233918]
- Robo3 acts causally upstream of or within axon guidance (occurs in future spinal cord) [PMID 15084255]
- PR:000037778 acts causally upstream of or within chemorepulsion of axon (occurs in commissural neuron; occurs in embryo) [PMID 18466743]
- Robo3 acts causally upstream of or within axon guidance (occurs in cerebellum primordium) [PMID 15233918]
- PR:000037777 acts causally upstream of or within chemoattraction of axon (occurs in embryo; occurs in commissural neuron) [PMID 18466743]
- D3Z4M6 acts causally upstream of or within chemoattraction of axon (occurs in embryo; occurs in commissural neuron) [PMID 18466743]
- Robo3 acts causally upstream of or within neuron migration (occurs in pontine cistern; results in movement of CNS neuron (sensu Vertebrata)) [PMID 15233918]
- Robo3 has protein binding [PMID 15084255]
Other statements:
- PR:000037777 (located in axon (part of spinal cord)) [PMID 18466743]
- PR:000037778 (located in axon (part of spinal cord)) [PMID 18466743]
- Robo3 (located in axon (part of neuron; part of interpeduncular nucleus)) [PMID 19906978]